Relations of Homo sapiens GRK5 in PhosphoSitePlus, through Pathway Commons

GRK5 changes the state of ADRB2 [PMID 2871555, 7781920, 8120045, 8514797, 8662852, 8672451 and 26 more].
GRK5 controls phosphorylation of ADRB2 [PMID 8662852, 10499588, 11040066, 14691047, 14722251, 16280323 and 19 more]; FZD6 [PMID 30309985]; GPBAR1 [PMID 35858343]; HDAC6 [PMID 15302935, 16964243, 21712546, 21983960, 22115753, 22424773 and 12 more]; MSN [PMID 21406692, 24755472]; SNCA [PMID 10617630, 10852916, 11813001, 12505616, 14579119, 14645218 and 84 more]; ST13 [PMID 21728385]; TP53 [PMID 10933801, 11409876, 14729628, 15053879, 15116093, 16793543 and 18 more].